A compound

[Properties]
Formula: C21H36O5
Exact mass: 368.2563
Mol weight: 368.5075

[Classification]
Lipids > FA  Fatty acyls > FA03 Eicosanoids > FA0301 Prostaglandins

The compound described above: Carboprost
KEGG compound C06872
Also called: (15S)-15-Methylprostaglandin F2alpha

[Comment]
Same as: D02343

[Cross-references]
CAS: 35700-23-3
PubChem: 9089
ChEBI: 3403
LIPIDMAPS: LMFA03010080
PDB-CCD: 87Q[PDBj]
NIKKAJI: J17.442D
